O-mannosylation of MET and MST1R/RON by TMEM260 is required for their maturation (Human).
GO-CAM causal activity model. Organism: Homo sapiens.

Activities:
1. dolichyl-phosphate-mannose-protein mannosyltransferase activity, enabled by TMEM260 [PMID 37186866]
   input: MET [PMID 37186866]; MST1R [PMID 37186866]
   occurs in: endoplasmic reticulum membrane [PMID 37186866]
   part of: protein maturation [PMID 37186866]
   directly positively regulates (+) step 3 (MST1R transmembrane receptor protein tyrosine kinase activity) [PMID 37186866]; step 2 (MET protein tyrosine kinase activity) [PMID 37186866]

2. protein tyrosine kinase activity, enabled by MET [PMID 3325883]
   occurs in: plasma membrane
   part of: cell surface receptor protein tyrosine kinase signaling pathway [GO_REF:0000033]

3. transmembrane receptor protein tyrosine kinase activity, enabled by MST1R [GO_REF:0000033]
   occurs in: plasma membrane
   part of: cell surface receptor protein tyrosine kinase signaling pathway [GO_REF:0000033]

Gene products: MET, MST1R, TMEM260